iAM_Pk459: Transport, extracellular
Organism: Plasmodium knowlesi strain H
97 reactions and 23 genes.
The model file names no subsystems; reactions are grouped by the subsystem or pathway that their identifiers have in BiGG, VMH, KEGG or MetaCyc, so a group may be only a fragment of its pathway.

1. Transport of Alanine via Pat4 (ALAPAT4te)
   L-Alanine [extracellular space] <-> L-Alanine [cytosol]
   Genes: PKNH_1308300 or PKNH_1450800 or PKNH_0411500 or PKNH_0211900 or PKNH_0930700 or PKNH_1120000

2. Amino Acid-Polyamine-Organocation (APC) TCDB:2.A.3.8.1 (r1571)
   L-Alanine [extracellular space] + L-Isoleucine [cytosol] <-> L-Alanine [cytosol] + L-Isoleucine [extracellular space]

3. Amino Acid-Polyamine-Organocation (APC) TCDB:2.A.3.8.1 (r1565)
   L-Alanine [extracellular space] + L-Leucine [cytosol] <-> L-Alanine [cytosol] + L-Leucine [extracellular space]

4. L-alanine/glutamine reversible exchange (ALAGLNexR)
   L-Alanine [extracellular space] + L-Glutamine [cytosol] <-> L-Alanine [cytosol] + L-Glutamine [extracellular space]
   Genes: PKNH_1450800 or PKNH_1308300 or PKNH_1017700 or PKNH_0411500 or PKNH_0930700

5. L-alanine/glycine reversible exchange (ALAGLYexR)
   L-Alanine [extracellular space] + Glycine [cytosol] <-> L-Alanine [cytosol] + Glycine [extracellular space]
   Genes: PKNH_1450800 or PKNH_1308300 or PKNH_1017700 or PKNH_0411500 or PKNH_0930700

6. Amino Acid-Polyamine-Organocation (APC) TCDB:2.A.3.8.1 (r1560)
   L-Alanine [extracellular space] + L-Methionine [cytosol] <-> L-Alanine [cytosol] + L-Methionine [extracellular space]

7. Amino Acid-Polyamine-Organocation (APC) TCDB:2.A.3.8.1 (r1607)
   L-Isoleucine [cytosol] + L-Methionine [extracellular space] <-> L-Isoleucine [extracellular space] + L-Methionine [cytosol]

8. L-isoleucine transport via diffusion (extracellular to cytosol) (ILEtec)
   L-Isoleucine [extracellular space] <-> L-Isoleucine [cytosol]
   Genes: PKNH_1308300 or PKNH_1450800 or PKNH_0411500 or PKNH_0211900 or PKNH_0930700 or PKNH_1120000

9. Transport of L-Isoleucine by LAT1 in association with 4F2hc, across the apical surface of the memebranes and Amino Acid-Polyamine-Organocation (APC) TCDB:2.A.3.8.1 (ILELAT1tc)
   L-Isoleucine [extracellular space] + L-Leucine [cytosol] <-> L-Isoleucine [cytosol] + L-Leucine [extracellular space]

10. L-leucine transport via diffusion (LEUtec)
   L-Leucine [extracellular space] <-> L-Leucine [cytosol]
   Genes: PKNH_1308300 or PKNH_1450800 or PKNH_0411500 or PKNH_0211900 or PKNH_0930700 or PKNH_1120000

11. Methionine/Leucine exchange (Met in) (METLEUex)
   L-Leucine [cytosol] + L-Methionine [extracellular space] <-> L-Leucine [extracellular space] + L-Methionine [cytosol]

12. L-methionine transport via diffusion (extracellular to cytosol) (METtec)
   L-Methionine [extracellular space] <-> L-Methionine [cytosol]
   Genes: PKNH_1308300 or PKNH_1450800 or PKNH_0411500 or PKNH_0211900 or PKNH_0930700 or PKNH_1120000

13. Glycinetransport viafacilitatediffusion (GLYt)
   Glycine [extracellular space] <-> Glycine [cytosol]
   Genes: PKNH_1308300 or PKNH_1450800 or PKNH_0411500 or PKNH_0211900 or PKNH_0930700 or PKNH_1120000

14. L-cysteine/glycine exchanger (CYSGLYex)
   L-Cysteine [cytosol] + Glycine [extracellular space] <-> L-Cysteine [extracellular space] + Glycine [cytosol]
   Genes: PKNH_1450800 or PKNH_1308300 or PKNH_1017700 or PKNH_0411500 or PKNH_0930700

15. L-cysteine transport via diffusion (extracellular to cytosol) (CYStec)
   L-Cysteine [extracellular space] <-> L-Cysteine [cytosol]
   Genes: PKNH_1308300 or PKNH_1450800 or PKNH_0411500 or PKNH_0211900 or PKNH_0930700 or PKNH_1120000

16. L-cysteine/L-glutamine reversible exchanger (CYSGLUexR)
   L-Cysteine [extracellular space] + L-Glutamine [cytosol] <-> L-Cysteine [cytosol] + L-Glutamine [extracellular space]
   Genes: PKNH_1450800 or PKNH_1308300 or PKNH_1017700 or PKNH_0411500 or PKNH_0930700

17. L-Serine/Glutamine reversible exchange (SERGLNexR)
   L-Glutamine [cytosol] + L-Serine [extracellular space] <-> L-Glutamine [extracellular space] + L-Serine [cytosol]
   Genes: PKNH_1450800 or PKNH_1308300 or PKNH_1017700 or PKNH_0411500 or PKNH_0930700

18. L-glutamine transport via diffusion (GLNt)
   L-Glutamine [extracellular space] <-> L-Glutamine [cytosol]
   Genes: PKNH_1308300 or PKNH_1450800 or PKNH_0411500 or PKNH_0211900 or PKNH_0930700 or PKNH_1120000

19. L-threonine/glycine reversible exchange (THRGLNexR)
   L-Glutamine [cytosol] + L-Threonine [extracellular space] <-> L-Glutamine [extracellular space] + L-Threonine [cytosol]
   Genes: PKNH_1308300 or PKNH_1450800 or PKNH_0411500 or PKNH_0211900 or PKNH_0930700 or PKNH_1120000

20. Major Facilitator(MFS) TCDB:2.A.1.44.1 (r2534)
   L-Threonine [extracellular space] <-> L-Threonine [cytosol]
   Genes: PKNH_1308300 or PKNH_1450800 or PKNH_0411500 or PKNH_0211900 or PKNH_0930700 or PKNH_1120000

21. L-threonine/glycine reversible exchange (THRGLYexR_copy1)
   Glycine [cytosol] + L-Threonine [extracellular space] <-> Glycine [extracellular space] + L-Threonine [cytosol]
   Genes: PKNH_1308300 or PKNH_1450800 or PKNH_0411500 or PKNH_0211900 or PKNH_0930700 or PKNH_1120000

22. L-Serine/Glycine reversible exchange (SERGLYexR)
   Glycine [cytosol] + L-Serine [extracellular space] <-> Glycine [extracellular space] + L-Serine [cytosol]
   Genes: PKNH_1308300 or PKNH_1450800 or PKNH_0411500 or PKNH_0211900 or PKNH_0930700 or PKNH_1120000

23. Major Facilitator(MFS) TCDB:2.A.1.44.1 (r2526)
   L-Serine [extracellular space] <-> L-Serine [cytosol]
   Genes: PKNH_1308300 or PKNH_1450800 or PKNH_0411500 or PKNH_0211900 or PKNH_0930700 or PKNH_1120000

24. L-threonine/glycine reversible exchange (THRGLYexR_copy2)
   Glycine [cytosol] + L-Threonine [extracellular space] -> Glycine [extracellular space] + L-Threonine [cytosol]
   Genes: PKNH_0210300 or PKNH_1318400 or PKNH_1253700 or PKNH_1211600

25. Fatty acid transport via diffusion (ARACHDt2)
   Arachidonic acid [extracellular space] <-> Arachidonic acid [cytosol]

26. Major Facilitator(MFS) TCDB:2.A.1.44.1 (r2532)
   L-Asparagine [extracellular space] <-> L-Asparagine [cytosol]
   Genes: PKNH_1308300 or PKNH_1450800 or PKNH_0411500 or PKNH_0211900 or PKNH_0930700 or PKNH_1120000

27. Diffusion of aspartate into blood (ASPte)
   L-Aspartate [cytosol] <-> L-Aspartate [extracellular space]

28. ATPase  cytosolic (ATPS), EC 3.6.1.5, 3.6.3.34, 3.6.3.20, 3.6.3.53, 3.6.3.8, 3.6.3.32, 3.6.4.12, 3.6.3.48, 3.6.3.40, 3.6.3.9, 3.6.3.23, 3.6.3.22, 3.6.3.54, 3.6.3.1, 3.6.1.8, 3.6.3.29, 3.6.3.17, 3.6.3.50, 3.6.3.39, 3.6.3.19, 3.6.3.4, 3.6.3.35, 3.6.3.16, 3.6.4.4, 3.6.3.37, 3.6.4.8, 3.6.3.31, 3.6.3.6, 3.6.4.5, 3.6.3.52, 3.6.3.2, 3.6.3.14, 3.6.3.51, 3.6.3.25, 3.6.3.38, 3.6.3.33, 3.6.3.43, 3.6.4.10, 3.6.4.13, 3.6.3.3, 3.6.3.10, 3.6.3.24, 3.6.3.44, 3.6.3.15, 3.6.3.5, 3.6.1.3, 3.6.1.15, 3.6.4.2, 3.6.4.3, 3.6.3.42, 3.6.3.11, 3.6.3.28, 3.6.3.30, 3.6.4.1, 3.6.4.11, 3.6.3.47, 3.6.4.6, 3.6.3.36, 3.6.3.21, 3.6.3.12, 3.6.3.18, 3.6.3.26, 3.6.3.27, 3.6.3.7, 3.6.4.9, 3.6.4.7, 3.6.3.46, 3.6.3.41, 3.6.3.49
   ATP [cytosol] + H2O [cytosol] -> ADP [cytosol] + H+ [extracellular space] + Phosphate [cytosol]

29. Iron  II  transport (FE2t)
   Fe2+ [extracellular space] <-> Fe2+ [cytosol]
   Genes: PKNH_1141100

30. Guanosine facilated transport in cytosol (GSNt)
   Guanosine [extracellular space] <-> Guanosine [cytosol]
   Genes: PKNH_1253700

31. Guanine transport (GUAt)
   Guanine [extracellular space] <-> Guanine [cytosol]
   Genes: PKNH_1253700

32. H2O transport via diffusion (H2Ot)
   H2O [extracellular space] <-> H2O [cytosol]
   Genes: PKNH_0931000

33. Hexadecanoate  n C160  transport in via uniport (HDCAt)
   Hexadecanoate (n-C16:0) [extracellular space] <-> Hexadecanoate (n-C16:0) [cytosol]

34. L-histidine transport via diffusion (extracellular to cytosol) (HIStiDF)
   L-Histidine [extracellular space] <-> L-Histidine [cytosol]
   Genes: PKNH_1308300 or PKNH_1450800 or PKNH_0411500 or PKNH_0211900 or PKNH_0930700 or PKNH_1120000

35. Hypoxanthine transport (HYXNt)
   Hypoxanthine [extracellular space] <-> Hypoxanthine [cytosol]
   Genes: PKNH_1253700

36. Methylglyoxal transport (cytosol to extracellular) (MTHGXLt)
   Methylglyoxal [cytosol] <-> Methylglyoxal [extracellular space]
   Genes: PKNH_0931000

37. Nicotinic acid transport (NACt)
   Nicotinate [extracellular space] <-> Nicotinate [cytosol]

38. Nicotinamide acid uptake (NCAMUP)
   Nicotinamide [extracellular space] <-> Nicotinamide [cytosol]

39. Ammonia reversible transport (NH4t)
   Ammonium [extracellular space] <-> Ammonium [cytosol]
   Genes: PKNH_0931000

40. O2 transport  diffusion (O2t)
   O2 [extracellular space] <-> O2 [cytosol]

41. Octadecanoate  n C180  transport in via uniport (OCDCAt)
   Octadecanoate (n-C18:0) [extracellular space] <-> Octadecanoate (n-C18:0) [cytosol]

42. Octadecenoate  n C181  transport in via uniport (OCDCEAt)
   Octadecenoate (n-C18:1) [extracellular space] <-> Octadecenoate (n-C18:1) [cytosol]

43. Pantothenate reversible transport via proton symport (PNTOt2)
   H+ [extracellular space] + (R)-Pantothenate [extracellular space] <-> H+ [cytosol] + (R)-Pantothenate [cytosol]
   Genes: PKNH_0902400

44. Transport of Proline via Pat4 (PROPAT4te)
   L-Proline [extracellular space] <-> L-Proline [cytosol]
   Genes: PKNH_1308300 or PKNH_1450800 or PKNH_0411500 or PKNH_0211900 or PKNH_0930700 or PKNH_1120000

45. Pyruvate transport in via proton symport (PYRt2)
   H+ [extracellular space] + Pyruvate [extracellular space] <-> H+ [cytosol] + Pyruvate [cytosol]
   Genes: PKNH_0724300 or PKNH_0410900

46. Postulated transport reaction (r1106)
   Riboflavin [extracellular space] <-> Riboflavin [cytosol]

47. L-tryptophan transport (TRPt)
   L-Tryptophan [extracellular space] <-> L-Tryptophan [cytosol]
   Genes: PKNH_1308300 or PKNH_1450800 or PKNH_0411500 or PKNH_0211900 or PKNH_0930700 or PKNH_1120000

48. Fatty acid transport (TTDCAtr)
   Tetradecanoate (n-C14:0) [extracellular space] <-> Tetradecanoate (n-C14:0) [cytosol]

49. L-tyrosine transport (TYRt)
   L-Tyrosine [extracellular space] <-> L-Tyrosine [cytosol]
   Genes: PKNH_1308300 or PKNH_1450800 or PKNH_0411500 or PKNH_0211900 or PKNH_0930700 or PKNH_1120000

50. Uracil transport via facilated diffusion (URAt)
   Uracil [extracellular space] <-> Uracil [cytosol]
   Genes: PKNH_1253700

51. Uridine facilated transport in cytosol (URIt)
   Uridine [extracellular space] <-> Uridine [cytosol]
   Genes: PKNH_1253700

52. L-valine transport via diffusion (extracellular to cytosol) (VALtec)
   L-Valine [extracellular space] <-> L-Valine [cytosol]
   Genes: PKNH_1308300 or PKNH_1450800 or PKNH_0411500 or PKNH_0211900 or PKNH_0930700 or PKNH_1120000

53. S adenosyl L methionine transport in via proton symport (AMETt2)
   S-Adenosyl-L-methionine [extracellular space] + H+ [extracellular space] -> S-Adenosyl-L-methionine [cytosol] + H+ [cytosol]
   Genes: PKNH_1450800 or PKNH_1308300 or PKNH_1017700 or PKNH_0411500 or PKNH_0930700

54. CAMP transport (ATP-dependent) (CAMPt)
   ATP [cytosol] + CAMP [cytosol] + H2O [cytosol] -> ADP [cytosol] + CAMP [extracellular space] + H+ [cytosol] + Phosphate [cytosol]
   Genes: PKNH_0210300 or PKNH_1318400 or PKNH_1253700 or PKNH_1211600

55. 4-Pyridoxal secretion (4PYRDX)
   4-Pyridoxate [cytosol] + ATP [cytosol] + H2O [cytosol] <-> 4-Pyridoxate [extracellular space] + ADP [cytosol] + H+ [cytosol] + Phosphate [cytosol]

56. Cholesterol efflux (ATP depedent) (CHSTEROLt)
   ATP [cytosol] + Chsterol c [cytosol] + H2O [cytosol] -> ADP [cytosol] + Chsterol c [extracellular space] + H+ [cytosol] + Phosphate [cytosol]

57. Propionate transport, diffusion (PPAtr)
   Propionate (n-C3:0) [extracellular space] -> Propionate (n-C3:0) [cytosol]

58. Putrescine transport in via proton symport, reversible (PTRCt2)
   H+ [extracellular space] + Putrescine [extracellular space] <-> H+ [cytosol] + Putrescine [cytosol]

59. Spermidine transport (SPMDt2)
   H+ [extracellular space] + Spermidine [extracellular space] <-> H+ [cytosol] + Spermidine [cytosol]

60. Ornithine transport via diffusion (ORNt)
   Ornithine [extracellular space] <-> Ornithine [cytosol]

61. Choline uniport (CHOLtu)
   Choline [extracellular space] -> Choline [cytosol]

62. Chloride transport via bicarbonate countertransport (CLHCOtex)
   Chloride [extracellular space] + 2 Bicarbonate [cytosol] -> Chloride [cytosol] + 2 Bicarbonate [extracellular space]
   Genes: PKNH_1209800

63. CO2 transporter via diffusion (CO2t)
   CO2 [extracellular space] <-> CO2 [cytosol]

64. Cytosine transport via facilated diffusion (CSNt)
   Cytosine [extracellular space] <-> Cytosine [cytosol]
   Genes: PKNH_1253700

65. D lactate transport via proton symport (D_LACt2)
   H+ [extracellular space] + D-Lactate [extracellular space] <-> H+ [cytosol] + D-Lactate [cytosol]
   Genes: PKNH_0410900 or PKNH_0724300

66. D-fructose transport in via uniport (FRUt1r)
   D-Fructose [extracellular space] -> D-Fructose [cytosol]
   Genes: PKNH_0416200

67. Glucose transport  uniport (GLCt1)
   D-Glucose [extracellular space] -> D-Glucose [cytosol]
   Genes: PKNH_0416200

68. Glycerol transport via channel (GLYCt)
   Glycerol [cytosol] <-> Glycerol [extracellular space]
   Genes: PKNH_0931000

69. Inosine transport (diffusion) (INSt)
   Inosine [extracellular space] <-> Inosine [cytosol]
   Genes: PKNH_1253700

70. L lactate reversible transport via proton symport (L_LACt2r)
   H+ [extracellular space] + L-Lactate [extracellular space] <-> H+ [cytosol] + L-Lactate [cytosol]
   Genes: PKNH_0724300 or PKNH_0410900

71. Linoleic acid (n-C18:2) transport in via diffusion (LNLCt)
   Linoleic acid (all cis C18:2) n-6 [extracellular space] <-> Linoleic acid (all cis C18:2) n-6 [cytosol]

72. LYStiDF (LYSt5r)
   L-Lysine [extracellular space] <-> L-Lysine [cytosol]
   Genes: PKNH_1308300 or PKNH_1450800 or PKNH_0411500 or PKNH_0211900 or PKNH_0930700 or PKNH_1120000

73. Mannose transport (uniport) (MANt1r)
   D-Mannose [extracellular space] -> D-Mannose [cytosol]
   Genes: PKNH_0416200

74. L-phenylalanine transport via diffusion (extracellular to cytosol) (PHEtec)
   L-Phenylalanine [extracellular space] <-> L-Phenylalanine [cytosol]
   Genes: PKNH_1308300 or PKNH_1450800 or PKNH_0411500 or PKNH_0211900 or PKNH_0930700 or PKNH_1120000

75. Phosphate mitochondrial transport via proton symport (PIt2m_2)
   2 H+ [cytosol] + Phosphate [cytosol] <-> 2 H+ [mitochondria] + Phosphate [mitochondria]
   Genes: PKNH_1302100

76. Phosphate transport in/out via two Na+ symporter (PIt9)
   2 Sodium [extracellular space] + Phosphate [extracellular space] <-> 2 Sodium [cytosol] + Phosphate [cytosol]
   Genes: PKNH_1260500

77. Thymd transport (THYMDt1)
   Thymidine [extracellular space] <-> Thymidine [cytosol]
   Genes: PKNH_1253700

78. Thymine reversible transport via facilated diffusion (THYMt)
   Thymine [extracellular space] <-> Thymine [cytosol]
   Genes: PKNH_1253700

79. CGMP transport (ATP-dependent) (CGMPt)
   3',5'-Cyclic GMP [cytosol] + ATP [cytosol] + H2O [cytosol] -> 3',5'-Cyclic GMP [extracellular space] + ADP [cytosol] + H+ [cytosol] + Phosphate [cytosol]
   Genes: PKNH_0210300 or PKNH_1318400 or PKNH_1253700 or PKNH_1211600

80. Phosphate reversible transport via symport (PIt2r)
   H+ [extracellular space] + Phosphate [extracellular space] <-> H+ [cytosol] + Phosphate [cytosol]
   Genes: PKNH_1260500

81. Deoxyadenosine transport via diffusion (DADNt4)
   Deoxyadenosine [extracellular space] <-> Deoxyadenosine [cytosol]
   Genes: PKNH_0210300 or PKNH_1318400 or PKNH_1253700 or PKNH_1211600

82. Deoyguanosine transport via diffusion (DGSNt)
   Deoxyguanosine [extracellular space] <-> Deoxyguanosine [cytosol]
   Genes: PKNH_0210300 or PKNH_1318400 or PKNH_1253700 or PKNH_1211600

83. Deoxyinosine transport via diffusion (DINt)
   Deoxyinosine [extracellular space] <-> Deoxyinosine [cytosol]
   Genes: PKNH_0210300 or PKNH_1318400 or PKNH_1253700 or PKNH_1211600

84. DTTP reversible uniport (DTTPt)
   DTTP [extracellular space] <-> DTTP [cytosol]
   Genes: PKNH_0210300 or PKNH_1318400 or PKNH_1253700 or PKNH_1211600

85. D sorbitol transport via passive diffusion (SBT_Dt)
   D-Sorbitol [extracellular space] <-> D-Sorbitol [cytosol]

86. Xanthine reversible transport (XANt)
   Xanthine [extracellular space] <-> Xanthine [cytosol]
   Genes: PKNH_0210300 or PKNH_1318400 or PKNH_1253700 or PKNH_1211600

87. Succinate transport via proton symport (SUCCt2r)
   H+ [extracellular space] + Succinate [extracellular space] <-> H+ [cytosol] + Succinate [cytosol]

88. 5-Formyltetrahydrofolate uptake carrier, plasma membrane (5FTHFt)
   5-Formyltetrahydrofolate [extracellular space] + H+ [extracellular space] <-> 5-Formyltetrahydrofolate [cytosol] + H+ [cytosol]
   Genes: PKNH_0914200 or PKNH_1322700

89. Acetate transporter (ACtr)
   Acetate [extracellular space] <-> Acetate [cytosol]

90. Adenine transport via diffusion (ADEt)
   Adenine [extracellular space] <-> Adenine [cytosol]
   Genes: PKNH_1253700

91. Adenosine facilated transport in cytosol (ADNt)
   Adenosine [extracellular space] <-> Adenosine [cytosol]
   Genes: PKNH_1253700

92. ARGtiDF (ARGt5r)
   L-Arginine [extracellular space] <-> L-Arginine [cytosol]
   Genes: PKNH_1308300 or PKNH_1450800 or PKNH_0411500 or PKNH_0211900 or PKNH_0930700 or PKNH_1120000

93. Arginine/Lysine exchanger (Arg in) (ARGLYSex)
   L-Arginine [cytosol] + L-Lysine [extracellular space] -> L-Arginine [extracellular space] + L-Lysine [cytosol]
   Genes: PKNH_1450800 or PKNH_1308300 or PKNH_1017700 or PKNH_0411500 or PKNH_0930700

94. Oxidized glutathione irreversible active transport (rbc) (GTHOXti2)
   ATP [cytosol] + Oxidized glutathione [cytosol] + H2O [cytosol] -> ADP [cytosol] + Oxidized glutathione [extracellular space] + H+ [cytosol] + Phosphate [cytosol]
   Genes: PKNH_1448500 or PKNH_1448500

95. Oxidized glutathione irreversible uniport (GTHOXti)
   Oxidized glutathione [extracellular space] <-> Oxidized glutathione [cytosol]
   Genes: PKNH_1448500 or PKNH_1448500

96. ATP-binding Cassette (ABC) TCDB:3.A.1.208.15 (r1530)
   ATP [cytosol] + Reduced glutathione [cytosol] + H2O [cytosol] -> ADP [cytosol] + Reduced glutathione [extracellular space] + H+ [cytosol] + Phosphate [cytosol]
   Genes: PKNH_1448500 or PKNH_1448500

97. Glutathione transport (GTHRDt2)
   Reduced glutathione [extracellular space] <-> Reduced glutathione [cytosol]
   Genes: PKNH_1448500 or PKNH_1448500

Genes: PKNH_1308300, PKNH_1450800, PKNH_0411500, PKNH_0211900, PKNH_0930700, PKNH_1120000, PKNH_1141100, PKNH_1253700, PKNH_1448500, PKNH_0931000, PKNH_0902400, PKNH_0724300, PKNH_0410900, PKNH_1017700, PKNH_0210300, PKNH_1318400, PKNH_1211600, PKNH_1209800, PKNH_0416200, PKNH_1302100, PKNH_1260500, PKNH_0914200, PKNH_1322700